EC 3.4.24.35: gelatinase B (BRENDA) (part 2 of 8)
Reaction: Cleavage of gelatin types I and V and collagen types IV and V

Unsal, D.; Akyurek, N.; Uner, A.; Erpolat, O.P.; Han, U.; Akmansu, M.; Mentes, B.B.; Dursun, A. Gelatinase B expression as a prognostic factor in patients with stage II/III rectal carcinoma treated by postoperative adjuvant therapy (2008), Am. J. Clin. Oncol., 31, 55-63.
Organisms: Homo sapiens
Natural substrates and products: gelatinase B expression is a prognostic factor in patients with stage II/III rectal carcinoma treated by postoperative adjuvant therapy, overview
Source tissue: colorectal cancer cell (stage II/III rectal carcinoma, expression analysis, the MMP-9 expression is related to tumor growth, overview)
Application: diagnostics (gelatinase B expression as a prognostic factor in patients with stage II/III rectal carcinoma treated by postoperative adjuvant therapy, overview)
Names used: MMP-9

Kim, J.H.; Suk, M.H.; Yoon, D.W.; Lee, S.H.; Hur, G.Y.; Jung, K.H.; Jeong, H.C.; Lee, S.Y.; Lee, S.Y.; Suh, I.B.; Shin, C.; Shim, J.J.; In, K.H.; Yoo, S.H.; Kang, K.H. Inhibition of matrix metalloproteinase-9 prevents neutrophilic inflammation in ventilator-induced lung injury (2006), Am. J. Physiol. Lung Cell Mol. Physiol., 291, L580-L587.
Organisms: Rattus norvegicus
Protein: male sprague-dawley rats
Natural substrates and products: Gelatin + H2O -> ?; inhibition of MMP-9 prevents neutrophilic inflammation in ventilator-induced lung injury, VILI, and pulmonary hemorrhage, overview
Substrates and products: Gelatin + H2O -> ? (gelatin zymography)
Inhibitors (-): CMT-3
Localisation: extracellular
Source tissue: lung (increased MMP-9 activity and expression during ventilator-induced lung injury, overview)
pH optimum: 7.5 (assay at)
Temperature optimum: 37 °C (assay at)
Names used: matrix metalloproteinase-9; MMP-9

Deshmukh, H.S.; Shaver, C.; Case, L.M.; Dietsch, M.; Wesselkamper, S.C.; Hardie, W.D.; Korfhagen, T.R.; Corradi, M.; Nadel, J.A.; Borchers, M.T.; Leikauf, G.D. Acrolein-activated matrix metalloproteinase 9 contributes to persistent mucin production (2008), Am. J. Respir. Cell Mol. Biol., 38, 446-454.
Organisms: Mus musculus
Natural substrates and products: Gelatin + H2O -> ?; acrolein subtypes A and C from cigarette smoke induces persistent mucin production via activation of matrix metalloproteinase 9 through induction of pro-MMP-9 cleavage and activation and EGFR/MAPK signaling also leading to MMP-9 activation, regulation, overview
Substrates and products: Gelatin + H2O -> ? (gelatin zymography)
Metals and ions: Ca2+; Zn2+
Activators (+): acrolein (activates MMP-9 via EGFR/MAPK signaling and stimulation of pro-MMP-9 cleavage)
Source tissue: lung; respiratory tract
Post-translational modification: proteolytic modification (acrolein stimulates pro-MMP-9 cleavage and activation)
Subunits: x * 103000, about, pro-MMP9, SDS-PAGE, x * 86000, about, activated MMP-9, SDS-PAGE
Molecular weight: 86000 Da (x * 103000, about, pro-MMP9, SDS-PAGE, x * 86000, about, activated MMP-9, SDS-PAGE); 103000 Da (x * 103000, about, pro-MMP9, SDS-PAGE, x * 86000, about, activated MMP-9, SDS-PAGE)
Temperature optimum: 37 °C (assay at)
Names used: Matrix metalloproteinase 9; MMP-9

Lau, A.C.; Duong, T.T.; Ito, S.; Yeung, R.S. Matrix metalloproteinase 9 activity leads to elastin breakdown in an animal model of Kawasaki disease (2008), Arthritis Rheum., 58, 854-863.
Organisms: Mus musculus
Protein: C57BL/6, FVB/NJ, or MMP-9-/-, with FVB/NJ background, mice
Natural substrates and products: Elastin + H2O -> ? (MMP-9 activity leads to elastin breakdown in an animal model of Kawasaki disease, a multisystem vasculitis leading to damage in the coronary circulationand aneurysm formation, overview); Gelatin + H2O -> ?
Substrates and products: Elastin + H2O -> ?; Gelatin + H2O -> ? (gelatin zymography)
Activators (+): MMP-9 is upregulated by tumor necrosis factor alpha, TNFalpha
Localisation: extracellular
Source tissue: coronary artery (coronary arteritis is induced by Lactobacillus casei cell wall extract injection); heart (enzyme activity and expression analysis, overview); vascular smooth muscle cell
Variants: MMP-9-deficient mice show eliminated elastin breakdown in coronary artery in the Kawasaki disease
Names used: Matrix metalloproteinase 9; MMP-9

Barbosa, F.; Gerlach, R.F.; Tanus-Santos, J.E. Matrix metalloproteinase-9 activity in plasma correlates with plasma and whole blood lead concentrations (2006), Basic Clin. Pharmacol. Toxicol., 98, 559-564.
Organisms: Homo sapiens
Natural substrates and products: Gelatin + H2O -> ? (MMP-9 is involved in the degradation of the extracellular matrix, and is implicated in a variety of pathological conditions including cardiovascular and neoplastic diseases)
Substrates and products: Gelatin + H2O -> ? (gelatin zymography)
Localisation: extracellular
Source tissue: plasma (no association between plasma MMP-9 activity and the concentrations of lead in whole blood or plasma, overview)
Application: diagnostics (circulating concentrations of MMP-9 may be a marker helping in the diagnosis and prognosis of cardiovascular and neoplastic diseases)
Names used: matrix metalloproteinase-9; MMP-9

Geurts, N.; Martens, E.; Van Aelst, I.; Proost, P.; Opdenakker, G.; Van den Steen, P.E. Beta-hematin interaction with the hemopexin domain of gelatinase B/MMP-9 provokes autocatalytic processing of the propeptide, thereby priming activation by MMP-3 (2008), Biochemistry, 47, 2689-2699.
Organisms: Homo sapiens
Natural substrates and products: Gelatin + H2O -> ?; MMP-9 is activated by monomeric hemin and by MMP-3 cleaving at Glu40-Met41 and Arg87-Phe88, and at Glu40-Met41 and Leu52-Leu53, respectively, no effect by hemoglobin, overview
Substrates and products: Gelatin + H2O -> ? (gelatin zymography)
Metals and ions: Ca2+; Zn2+
Activators (+): beta-hematin, and not hemin, accelerates the activation of MMP-9, activation of MMP-9 by hemin and MMP-3, overview
Inhibitors (-): EDTA; o-phenanthroline; TIMP-1
Post-translational modification: proteolytic modification (MMP-3 and hemin activate MMP-9 cleaving at Glu40-Met41 and Arg87-Phe88, and at Glu40-Met41 and Leu52-Leu53, respectively, overview)
Variants: E402A (site-directed mutagenesis of the catalytic Glu402 results in an inactive enzyme); construction of proteolytically inactive truncated MMP-9 mutant: MMP-9DELTAHem, lacking the hemopexin domain, MMP-9DELTAOG, lacking the OG domain, and MMP-9DELTAOGHem, lacking both the hemopexin and the OG domain
Subunits: x * 92000, full-length pro-MMP-9, SDS-PAGE, x * 82000, processed active MMP-9, SDS-PAGE
Molecular weight: 82000 Da (x * 92000, full-length pro-MMP-9, SDS-PAGE, x * 82000, processed active MMP-9, SDS-PAGE); 92000 Da (x * 92000, full-length pro-MMP-9, SDS-PAGE, x * 82000, processed active MMP-9, SDS-PAGE)
pH optimum: 7.4 (assay at)
Temperature optimum: 37 °C (assay at)
Cloning: expression of full-length proMMP-9 and of mutant enzymes in Spodoptera frugiperda Sf9 insect cells using the baculovirus infection system
Purification: recombinant full-length proMMP-9 and mutant enzymes from Spodoptera frugiperda Sf9 insect cells
Names used: MMP-9

Martens, E.; Leyssen, A.; Van Aelst, I.; Fiten, P.; Piccard, H.; Hu, J.; Descamps, F.J.; Van den Steen, P.E.; Proost, P.; Van Damme, J.; Liuzzi, G.M.; Riccio, P.; Polverini, E.; Opdenakker, G. A monoclonal antibody inhibits gelatinase B/MMP-9 by selective binding to part of the catalytic domain and not to the fibronectin or zinc binding domains (2007), Biochim. Biophys. Acta, 1770, 178-186.
Organisms: Homo sapiens
Protein: MMP9 (P14780)
Natural substrates and products: Gelatin + H2O -> ?
Substrates and products: Gelatin + H2O -> ? (gelatin zymography)
Metals and ions: Zn2+ (a zinc metalloproteinase, contains one Zn2+ per enzyme molecule)
Inhibitors (-): antibody REGA-3G12 (highly selective, potent MMP-9 inhibition, the antibody recognizes the N-terminal part, not the C-terminal hemopexin and O-glycosylated domains, epitope mapping, overview)
Post-translational modification: glycoprotein (the enzyme is O-glycosylated at Trp116-Lys214 sequence of the C-terminal part)
Subunits: epitope mapping, structure modeling, overview
Cloning: expresssion of wild-type MMP-9 and truncated versions in insect cells
Names used: matrix metalloproteinase-9; MMP-9

Moroy, G.; Denhez, C.; El Mourabit, H.; Toribio, A.; Dassonville, A.; Decarme, M.; Renault, J.H.; Mirand, C.; Bellon, G.; Sapi, J.; Alix, A.J.; Hornebeck, W.; Bourguet, E. Simultaneous presence of unsaturation and long alkyl chain at P1 of Ilomastat confers selectivity for gelatinase A (MMP-2) over gelatinase B (MMP-9) inhibition as shown by molecular modelling studies (2007), Bioorg. Med. Chem., 15, 4753-4766.
Organisms: Homo sapiens
Substrates and products: 2,4-dinitrophenyl-Pro-beta-cyclohexylalanyl-Gly-Cys(Me)-His-Ala-Lys(N-Me-2-aminobenzoyl)-NH2 + H2O -> ? (a quenched fluorogenic substrate)
Metals and ions: Zn2+
Activators (+): activation of pro-MMP-9 by 4-aminophenylmercuric acetate
Inhibitors (-): (2E)-3-(N-hydroxycarbamoyl)-2-(3-phenylpropylidene)propionyl-L-tryptophan-N-methylamide; (2E)-3-(N-hydroxycarbamoyl)-2-heptylidenepropionyl-L-tryptophan-N-methylamide; (2E)-3-(N-hydroxycarbamoyl)-2-isopropionyl-L-tryptophan-N-methylamide; (2E)-3-(N-hydroxycarbamoyl)-2-[(2E)-3-phenylprop-2-en-1-ylidene]propionyl-L-tryptophan-N-methylamide; (2E)-3-(N-hydroxycarbamoyl)-2-[(2E)-but-2-en-1-ylidene]propionyl-L-tryptophan-N-methylamide; ilomastat; inhibitor synthesis and molecular docking, overview
IC50: 0.0000005 mM for ilomastat; 0.000017 mM for (2E)-3-(N-hydroxycarbamoyl)-2-isopropionyl-L-tryptophan-N-methylamide; 0.000038 mM for (2E)-3-(N-hydroxycarbamoyl)-2-[(2E)-3-phenylprop-2-en-1-ylidene]propionyl-L-tryptophan-N-methylamide; 0.000045 mM for (2E)-3-(N-hydroxycarbamoyl)-2-(3-phenylpropylidene)propionyl-L-tryptophan-N-methylamide; 0.000974 mM for (2E)-3-(N-hydroxycarbamoyl)-2-[(2E)-but-2-en-1-ylidene]propionyl-L-tryptophan-N-methylamide; 0.01 mM for (2E)-3-(N-hydroxycarbamoyl)-2-heptylidenepropionyl-L-tryptophan-N-methylamide (above)
Source tissue: commercial preparation (recombinant pro-MMP-9)
Post-translational modification: activation of pro-MMP-2 by 4-aminophenylmercuric acetate
Names used: gelatinase B; MMP-9

Mendis, E.; Kim, M.M.; Rajapakse, N.; Kim, S.K. Carboxy derivatized glucosamine is a potent inhibitor of matrix metalloproteinase-9 in HT1080 cells (2006), Bioorg. Med. Chem. Lett., 16, 3105-3110.
Organisms: Homo sapiens
Natural substrates and products: Gelatin + H2O -> ?; MMP-9 expression is increased in cancers, inhibition of MMP-9 has a therapeutic benefit to cancer
Substrates and products: Gelatin + H2O -> ? (gelatin zymography using gelatin and fluorescence-conjugated gelatin peptides)
Metals and ions: Ca2+; Zn2+
Inhibitors (-): carboxy-derivatized glucosamine (62% inhibition of MMP-9 at 0.5 mg/ml)
Source tissue: carcinoma cell; HT-1080 cell (a fibrosarcoma cell line)
pH optimum: 7.5 (assay at)
Temperature optimum: 37 °C (assay at)
Names used: matrix metalloproteinase-9; MMP-9

Soeder, S.; Roach, H.I.; Oehler, S.; Bau, B.; Haag, J.; Aigner, T. MMP-9/gelatinase B is a gene product of human adult articular chondrocytes and increased in osteoarthritic cartilage (2006), Clin. Exp. Rheumatol., 24, 302-304.
Organisms: Homo sapiens
Natural substrates and products: fibrillar collagen + H2O -> ? (degradation, MMP-9 is involved in development of osteoarthritis, overview)
Substrates and products: fibrillar collagen + H2O -> ? (degradation, cleavage within the triple helix)
Activators (+): interleukin-1beta
Source tissue: cartilage (from femoral condyles in the knee); chondrocyte (articular chondrocyte of the late-stage osteoarthritis cartilage with surface fibrillation and chondrocyte clusters, not in healthy chondrocytes, overview)
Names used: MMP-9

Jeyabalan, A.; Novak, J.; Doty, K.D.; Matthews, J.; Fisher, M.C.; Kerchner, L.J.; Conrad, K.P. Vascular matrix metalloproteinase-9 mediates the inhibition of myogenic reactivity in small arteries isolated from rats after short-term administration of relaxin (2007), Endocrinology, 148, 189-197.
Organisms: Rattus norvegicus
Protein: Long-Evans female rats
Natural substrates and products: Gelatin + H2O -> ?; myogenic reactivity, inhibited in small renal arteries isolated from nonpregnant rats treated with recombinant human relaxin, is completely restored by incubation with MMP-9, MMP-9 rather than MMP-2 plays a central role in the vasodilatory effect of short-term relaxin administration, overview
Substrates and products: Gelatin + H2O -> ? (gelatin zymography)
Activators (+): MMP-9 is induced in small renal arteries by recombinant human relaxin, up-regulation of 70%
Inhibitors (-): cyclic CTT peptide (a gelatinase inhibitor peptide)
Specific activity: MMP-9 activity in relaxin-treated and untreated renal artery, overview
Source tissue: renal artery (immunohistochemic analysis); vascular smooth muscle
Subunits: x * 92000, pro-MMP-9, SDS-PAGE
Molecular weight: 92000 Da (x * 92000, pro-MMP-9, SDS-PAGE)
Names used: matrix metalloproteinase-9; MMP-9

Zhao, J.X.; Yang, L.P.; Wang, Y.F.; Qin, L.P.; Liu, D.Q.; Bai, C.X.; Nan, X.; Shi, S.S.; Pei, X.J. Gelatinolytic activity of matrix metalloproteinase-2 and matrix metalloproteinase-9 in rat brain after implantation of 9L rat glioma cells (2007), Eur. J. Neurol., 14, 510-516.
Organisms: Rattus norvegicus
Protein: Fisher344 rats
Natural substrates and products: Gelatin + H2O -> ?
Substrates and products: Gelatin + H2O -> ? (gelatin zymography)
Metals and ions: Ca2+; Zn2+
Activators (+): implantation of 9L glioma cells into brain increases the expression of MMP-9, overview
Inhibitors (-): 1,10-phenanthroline
Source tissue: glioma cell (high expression level of MMP-9 increasing during growth); MMP-9 is increased in tumor cells, no expression in healthy/untreated brain tissue, brain expression analysis after implantation of 9L glioma cells, overview
Post-translational modification: proteolytic modification (activation)
Subunits: x * 92000, pro-MMP-9, SDS-PAGE, x * 86000, activated MMP-9, SDS-PAGE
Molecular weight: 86000 Da (x * 92000, pro-MMP-9, SDS-PAGE, x * 86000, activated MMP-9, SDS-PAGE); 92000 Da (x * 92000, pro-MMP-9, SDS-PAGE, x * 86000, activated MMP-9, SDS-PAGE)
pH optimum: 7.5 (assay at)
Temperature optimum: 37 °C (assay at)
Names used: matrix metalloproteinase-9; MMP-9

Lee, Y.M.; Lee, J.J.; Shen, M.Y.; Hsiao, G.; Sheu, J.R. Inhibitory mechanisms of activated matrix metalloproteinase-9 on platelet activation (2006), Eur. J. Pharmacol., 537, 52-58.
Organisms: Homo sapiens
Natural substrates and products: Collagen + H2O -> ? (MMP-9 inhibits collagen-induced platelet aggregation); activated MMP-9 initially induces conformational changes in platelet membranes, affecting membrane fluidity, and hydroxyl radical formation and inhibits the Na+/H+ pump, both leading to inhibition of platelet aggregation, the latter via reduced Ca2+ mobilization, overview. MMP-9 also inhibits arachidonic acid, ADP, and U46619 inducetion of platelet aggregation, overview
Substrates and products: Collagen + H2O -> ?
Activators (+): 4-aminophenylmercuric acetate (proteolytically activates the enzyme)
Localisation: extracellular (secreted enzyme)
Source tissue: blood platelet (MMP-9 secretion); commercial preparation (purified from neutrophil granulocytes); granulocyte (neutrophil, commercial preparation); neutrophil
Post-translational modification: proteolytic modification (4-aminophenylmercuric acetate proteolytically activates the enzyme)
Subunits: x * 92000, pro-MMP9, SDS-PAGE, x * 86000, activated MMP-9, SDS-PAGE
Molecular weight: 86000 Da (x * 92000, pro-MMP9, SDS-PAGE, x * 86000, activated MMP-9, SDS-PAGE); 92000 Da (x * 92000, pro-MMP9, SDS-PAGE, x * 86000, activated MMP-9, SDS-PAGE)
Names used: matrix metalloproteinase-9; MMP-9

Roderfeld, M.; Weiskirchen, R.; Wagner, S.; Berres, M.L.; Henkel, C.; Groetzinger, J.; Gressner, A.M.; Matern, S.; Roeb, E. Inhibition of hepatic fibrogenesis by matrix metalloproteinase-9 mutants in mice (2006), FASEB J., 20, 444-454.
Organisms: Mus musculus, Mus musculus BALB/c
Protein: Balb/c mice [Mus musculus, Mus musculus BALB/c]
Inhibitors (-): tissue inhibitor of metalloproteinases-1 (i.e. TIMP-1, plays a crucial role in the pathogenesis of hepatic fibrosis and thus may represent an important therapeutic target in the design of anti-fibrotic strategiesfor chronic liver disease, overview, molecular modeling of the three-dimensional structure of the MMP-9/TIMP-1 complex, overview) [Mus musculus]
Source tissue: liver [Mus musculus]
Variants: E402H/H411E (site-directed mutagenesis, proteolytic inactive MMP-9 mutant, application of the MMP-9 mutant decreases portal and periportal accumulation of collagen and inhibits fibrogenesis induced by CCl4 in mice) [Mus musculus]; E402Q (site-directed mutagenesis, proteolytic inactive MMP-9 mutant, application of the MMP-9 mutant decreases portal and periportal accumulation of collagen and inhibits fibrogenesis induced by CCl4 in mice, the MMP-9 mutant suppresses transdifferentiation of hepatic stellate cells to the myofibroblast-like phenotype in vitro and in vivo. Adenoviral application of the mutant leads to increased apoptosis of activated hepatic stellate cells) [Mus musculus]; H401A (site-directed mutagenesis, proteolytic inactive MMP-9 mutant, application of the MMP-9 mutant decreases portal and periportal accumulation of collagen and inhibits fibrogenesis induced by CCl4 in mice, the MMP-9 mutant suppresses transdifferentiation of hepatic stellate cells to the myofibroblast-like phenotype in vitro and in vivo. Adenoviral application of the mutant leads to increased apoptosis of activated hepatic stellate cells) [Mus musculus]; MMP-9 mutants reduce type I collagen protein, TIMP-1, and MMP-2 expression in vivo, overview [Mus musculus]
Subunits: molecular modeling of the three-dimensional structure of the MMP-9/TIMP-1 complex, overview [Mus musculus]
Cloning: expression of mutant enzymes in Hep-G2 cells using recombinant adenoviral vectors adenovirus-2 or adenovirus-5, secretion of the recombinant enzymes, overview [Mus musculus]
Purification: recombinant secreted mutant enzymes from Hep-G2 cells by gelatin affinity chromatography to homogeneity [Mus musculus]
Names used: matrix metalloproteinase-9 [Mus musculus]; MMP-9 [Mus musculus]

Bigg, H.F.; Rowan, A.D.; Barker, M.D.; Cawston, T.E. Activity of matrix metalloproteinase-9 against native collagen types I and III (2007), FEBS J., 274, 1246-1255.
Organisms: Homo sapiens
Natural substrates and products: Collagen type I + H2O -> ?; Collagen type III + H2O -> ?
Substrates and products: Collagen type I + H2O -> ? (soluble, native collagen type I, zymography); Collagen type III + H2O -> ? (MMP-9 cleaves native, triple helical type III collagen to generate a 3/4 fragment, zymography)
Metals and ions: Ca2+; Zn2+
Inhibitors (-): 1,10-phenanthroline; EDTA; TIMP-2
Subunits: x * 92000, pro-MMP-9, SDS-PAGE, x * 86000, activated MMP-9, SDS-PAGE
Molecular weight: 86000 Da (x * 92000, pro-MMP-9, SDS-PAGE, x * 86000, activated MMP-9, SDS-PAGE); 92000 Da (x * 92000, pro-MMP-9, SDS-PAGE, x * 86000, activated MMP-9, SDS-PAGE)
Temperature optimum: 25-37 °C (assay at)
Cloning: expression of MMP-9 in Spodoptera frugiperda Sf9 cells
Purification: recombinant MMP-9 from Spodoptera frugiperda Sf9 cells
Names used: matrix metalloproteinase-9; MMP-9

Bergin, P.J.; Raghavan, S.; Svensson, H.; Starckx, S.; Van Aelst, I.; Gjertsson, I.; Opdenakker, G.; Quiding-Jaerbrink, M. Gastric gelatinase B/matrix metalloproteinase-9 is rapidly increased in Helicobacter felis-induced gastritis (2008), FEMS Immunol. Med. Microbiol., 52, 88-98.
Organisms: Mus musculus, Mus musculus C57BL/6
Protein: C57BL/6 mice [Mus musculus, Mus musculus C57BL/6]
Natural substrates and products: Gelatin + H2O -> ? [Mus musculus, Mus musculus C57BL/6]; gastric gelatinase B is rapidly increased in Helicobacter felis-infected mice and is involved in induction of gastritis [Mus musculus, Mus musculus C57BL/6]
Substrates and products: Gelatin + H2O -> ? (gelatin zymography) [Mus musculus, Mus musculus C57BL/6]
Activators (+): gastric gelatinase B is rapidly increased in Helicobacter felis-induced gastritis [Mus musculus]
Localisation: extracellular (secretion) [Mus musculus]
Source tissue: MMP-9 co-localizes with macrophages and neutrophils in gastritic stomach, overview [Mus musculus]; stomach [Mus musculus]
Variants: MMP-9 knockout mice show delayed inflammatory response and macrophage infiltration in gastritis [Mus musculus]
Names used: matrix metalloproteinase-9 [Mus musculus]; MMP-9 [Mus musculus]

Abdallah, M.A.; Kang, S.; Nakajima, S.T.; Gercel-Taylor, C. Matrix metalloproteinase-9 activity in the plasma of patients after surgical resection of endometriomas (2006), Fertil. Steril., 85, 1847-1848.
Organisms: Homo sapiens
Natural substrates and products: fibrillar collagen + H2O -> ? (degradation); MMP-9 is involved in development of endometriosis, MMP-9 levels are decreased by about 50% after operation of endometriosis, overview
Metals and ions: Zn2+ (dependent on)
Source tissue: endometrioma cell (increased MMP-9 levels)
Application: diagnostics (MMP-9 levels are useful in endometriosis diagnostics)
Names used: matrix metalloproteinase-9; MMP-9

Peschos, D.; Damala, C.; Stefanou, D.; Tsanou, E.; Assimakopoulos, D.; Vougiouklakis, T.; Charalabopoulos, K.; Agnantis, N.J. Expression of matrix metalloproteinase-9 (gelatinase B) in benign, premalignant and malignant laryngeal lesions (2006), Histol. Histopathol., 21, 603-608.
Organisms: Homo sapiens
Natural substrates and products: the enzyme is involved in breakdown of extracellular matrix components, and basement membrane disruption, stroma and blood vessel penetration, and metastasis. It participates in tumor growth and angiogensis, overview
Metals and ions: Zn2+ (a zinc metalloproteinase)
Localisation: extracellular
Source tissue: carcinoma cell (laryngeal in situ carcinoma); larynx (expression analysis of MMP 9 in benign, premalignant and malignant laryngeal lesions, e.g. carcinoma and dysplasia, the enzyme is upregulated in malignant tissue, immunohistochemic analysis, overview); squamous cell carcinoma cell (of larynx)
Names used: matrix metalloproteinase-9; MMP 9

Cho, Y.B.; Lee, W.Y.; Song, S.Y.; Shin, H.J.; Yun, S.H.; Chun, H.K. Matrix metalloproteinase-9 activity is associated with poor prognosis in T3-T4 node-negative colorectal cancer (2007), Hum. Pathol., 38, 1603-1610.
Organisms: Homo sapiens
Natural substrates and products: MMP-9 activity is associated with poor prognosis in T3-T4 node-negative colorectal cancer, its expression is not correlated with MMP-2 and reversion-inducing cysteine-rich protein, RECK, expression in cancer cells, overview
Source tissue: colorectal cancer cell (primary tumors)
Application: diagnostics (MMP-9 expression is an independent and significant factor for prediction of a poor prognosis in colorectal cancer)
Names used: matrix metalloproteinase-9; MMP-9

Kolaczkowska, E.; Chadzinska, M.; Scislowska-Czarnecka, A.; Plytycz, B.; Opdenakker, G.; Arnold, B. Gelatinase B/matrix metalloproteinase-9 contributes to cellular infiltration in a murine model of zymosan peritonitis (2006), Immunobiology, 211, 137-148.
Organisms: Mus musculus, Mus musculus BALB/c
Protein: Balb/c mice [Mus musculus, Mus musculus BALB/c]
Natural substrates and products: MMP-9 is involved in murine peritonitis by participating in cellular migration, molecular mechanism, overview [Mus musculus, Mus musculus BALB/c]
Inhibitors (-): cyclic CTTHWGFTLC (a specific gelatinase inhibitor) [Mus musculus]; TIMP-1 (i.e. tissue inhibitor of metalloproteinase 1, a natural inhibitor) [Mus musculus]
Source tissue: peritoneal fluid (in zymosan-treated mice inducing peritonitis, MMP-9 and ZIMP-1 are located in the peritoneal fluid and plasma at the time of peritoneal neutrophil infiltration and persist there until time of monocyte/macrophage influx) [Mus musculus]; plasma (in zymosan-treated mice inducing peritonitis, MMP-9 and ZIMP-1 are located in the peritoneal fluid and plasma at the time of peritoneal neutrophil infiltration and persist there until time of monocyte/macrophage influx) [Mus musculus]
Variants: MMP-9 deprived mice show impaired polymorphonuclear leukocyte infiltration at infalmmation sites, overview [Mus musculus]
Names used: matrix metalloproteinase-9 [Mus musculus]; MMP-9 [Mus musculus]

Kolaczkowska, E.; Arnold, B.; Opdenakker, G. Gelatinase B/MMP-9 as an inflammatory marker enzyme in mouse zymosan peritonitis: comparison of phase-specific and cell-specific production by mast cells, macrophages and neutrophils (2008), Immunobiology, 213, 109-124.
Organisms: Mus musculus, Mus musculus C57BL/6
Protein: C57BL/6 mice [Mus musculus, Mus musculus C57BL/6]
Natural substrates and products: MMP-9 is essential for neutrophil infiltration during zymosan peritonitis [Mus musculus, Mus musculus C57BL/6]; pro-urokinase + H2O -> active urokinase + prosequence of urokinase [Mus musculus, Mus musculus C57BL/6]
Metals and ions: Zn2+ (dependent on) [Mus musculus]
Inhibitors (-): epitope tagging of MMP-9 with monoclonal antibodies, overview [Mus musculus]
Specific activity: coupled assay method using MMP-9 catalyzes activation of urokinase and susequent reaction of urokinase with the fluorogenic substrate S-2444 for spectrophotometric quantification, overview [Mus musculus]
Localisation: extracellular (secreted enzyme) [Mus musculus]
Source tissue: leukocyte (unstimulated/resident and inflammatory, peritoneal leukocytes, constitutive expression) [Mus musculus]; macrophage (secretion of MMP-9 in the early phase of peritonitis, no MMP-9 production in unstimulated macrophages) [Mus musculus]; mast cell (secretion of MMP-9) [Mus musculus]; MMP-9 expression analysis in peritonitis, overview [Mus musculus]; neutrophil (secretion of MMP-9, high MMP-9 expression in the early phase and especially in the late phase of peritonitis) [Mus musculus]
Variants: enzyme-deficient MPP-9-/- mice show impaired neutrophil infiltration during zymosan peritonitis, overview [Mus musculus]
Names used: MMP-9 [Mus musculus]

Ko, H.M.; Kang, J.H.; Jung, B.; Kim, H.A.; Park, S.J.; Kim, K.J.; Kang, Y.R.; Lee, H.K.; Im, S.Y. Critical role for matrix metalloproteinase-9 in platelet-activating factor-induced experimental tumor metastasis (2007), Int. J. Cancer, 120, 1277-1283.
Organisms: Mus musculus
Protein: female C57BL/6 mice
Natural substrates and products: Gelatin + H2O -> ?; MMP-9 inhibitor completely inhibits PAF-induced B16F10 metastasis
Substrates and products: Gelatin + H2O -> ? (gelatin zymography)
Metals and ions: Ca2+ (dependent on); Zn2+ (dependent on)
Activators (+): platelet-activating factor (i.e. 1-O-alkyl-2-acetyl-sn-glyceryl-3-phosphorylcholine, induces MMP-9 enzyme expression, and increases enzyme content and activity)
Inhibitors (-): both NF-jB and AP-1 inhibitors inhibit MMP-9 expression
Source tissue: B16-F10 cell (murine melanoma cell line, with platelet-activating factor-induced experimental pulmonary metastasis, which is inhibited by both NF-jB and c-jun inhibitors and completelyby MMP-9 inhibitor); blood vessel (in the walls); bronchial epithelial cell; lung
pH optimum: 7.4 (assay at)
Temperature optimum: 37 °C (assay at)
Names used: matrix metalloproteinase-9; MMP-9

Strek, M.; Gorlach, S.; Podsedek, A.; Sosnowska, D.; Koziolkiewicz, M.; Hrabec, Z.; Hrabec, E. Procyanidin oligomers from Japanese quince (Chaenomeles japonica) fruit inhibit activity of MMP-2 and MMP-9 metalloproteinases (2007), J. Agric. Food Chem., 55, 6447-6452.
Organisms: Homo sapiens
Natural substrates and products: collagen type IV + H2O -> ?; Gelatin + H2O -> ?
Substrates and products: collagen type IV + H2O -> ? (collagen zymography); Gelatin + H2O -> ? (gelatin zymography)
Inhibitors (-): procyanidin oligomers (from Japanese quince, Chaenomeles japonica, fruit inhibit activity of MMP-9)
Localisation: extracellular
Source tissue: HL-60 cell (leukemia cell line, secretion of MMP-9); peripheral blood mononuclear cell (secretion of MMP-9)
Temperature optimum: 37 °C (assay at)
Names used: matrix metalloproteinase-9; MMP-9

Vempati, P.; Karagiannis, E.D.; Popel, A.S. A biochemical model of matrix metalloproteinase 9 activation and inhibition (2007), J. Biol. Chem., 282, 37585-37596.
Organisms: Homo sapiens
Metals and ions: Zn2+ (dependent on, one Zn2+ ion at the active site)
Activators (+): activation by trypsin, MMP3, and MMP10, computational model of MMP9 activation and inhibition, overview
Inhibitors (-): computational model of MMP9 activation and inhibition, overview; TIMP1 (interaction analysis and structure modeling, overview); TIMP2 (interaction analysis and structure modeling, overview)
Ki: detailed binding kinetics
KM: detailed binding kinetics
Source tissue: endothelial cell
Post-translational modification: proteolytic modification (activation by trypsin, MMP3, and MMP10, kinetics, overview)
Names used: Matrix metalloproteinase 9; MMP9

Mazzoni, A.; Mannello, F.; Tay, F.R.; Tonti, G.A.; Papa, S.; Mazzotti, G.; Di Lenarda, R.; Pashley, D.H.; Breschi, L. Zymographic analysis and characterization of MMP-2 and -9 forms in human sound dentin (2007), J. Dent. Res., 86, 436-440.
Organisms: Homo sapiens
Natural substrates and products: Gelatin + H2O -> ?; activation of MMP-9 may contribute to dentin matrix degradation, which occurs during caries progression and follows resin bonding. Inhibition of MMP-9 proteolytic activity may slow caries progression and increase the durability of resin-dentin bond, overview
Substrates and products: Gelatin + H2O -> ? (gelatin zymography)
Metals and ions: Ca2+ (dependent on); Zn2+ (dependent on)
Inhibitors (-): 1,10-phenanthroline; EDTA
Source tissue: dentin (demineralized dentin matrix, extraction is best at acidic conditions of pH 2-3 compared to pH 7.4-EDTA-containing extracts)
Subunits: x * 92000,enzyme form 1, SDS-PAGE, x * 130000, enzyme form 2, SDS-PAGE, x * 225000, enzyme form 3, SDS-PAGE
Molecular weight: 130000 Da (x * 92000,enzyme form 1, SDS-PAGE, x * 130000, enzyme form 2, SDS-PAGE, x * 225000, enzyme form 3, SDS-PAGE); 225000 Da (x * 92000,enzyme form 1, SDS-PAGE, x * 130000, enzyme form 2, SDS-PAGE, x * 225000, enzyme form 3, SDS-PAGE)
pH optimum: 7.5 (assay at)
Temperature optimum: 37 °C (assay at)
Purification: native MMP-9 from dentin inculding serial dilutions, method development
Names used: MMP-9

Malik, M.; Bakshi, C.S.; McCabe, K.; Catlett, S.V.; Shah, A.; Singh, R.; Jackson, P.L.; Gaggar, A.; Metzger, D.W.; Melendez, J.A.; Blalock, J.E.; Sellati, T.J. Matrix metalloproteinase 9 activity enhances host susceptibility to pulmonary infection with type A and B strains of Francisella tularensis (2007), J. Immunol., 178, 1013-1020.
Organisms: Mus musculus, Mus musculus FVB/NJ
Protein: FVB/NJ mice [Mus musculus, Mus musculus FVB/NJ]
Natural substrates and products: Gelatin + H2O -> ? [Mus musculus, Mus musculus FVB/NJ]; MMP-9 activity plays a central role in modulating the clinical course and severity of respiratory tularemia, Pro-Gly-Pro, a potent neutrophil chemotactic tripeptide, is released from extracellular matrix through the action of MMP-9, MMP-9 is involved in leukocyte recruitment, pulmonary infection with the Gram-negative intracellular bacterium Francisella tularensis, a category A biological threat agent, induces MMP-9 expression, MMP-9 is associated with higher bacterial burdens in pulmonary and extrapulmonary tissues, development of more extensive histopathology predominated by neutrophils, and increased morbidity and mortality compared to mice lacking MMP-9 [Mus musculus, Mus musculus FVB/NJ]
Substrates and products: Gelatin + H2O -> ? (gelatin zymography) [Mus musculus, Mus musculus FVB/NJ]
Metals and ions: Ca2+ [Mus musculus]; Zn2+ [Mus musculus]
Activators (+): pulmonary infection with the Gram-negative intracellular bacterium Francisella tularensis, a category A biological threat agent, induces MMP-9 expression [Mus musculus]
Source tissue: macrophage (activated, MMP-9 secretion) [Mus musculus]; neutrophil (MMP-9 secretion) [Mus musculus]
Variants: MMP-9-/- mice show reduced bacterial burdens in pulmonary and extrapulmonary tissues, less extensive histopathology predominated by neutrophils, and decreased morbidity and mortality compared to wild-type mice, MMP-9-/- mice are able to resolve infection with either the virulence-attenuated type B, live vaccine strain, or the highly virulent type A strain of Francisella tularensis, overview [Mus musculus]
pH optimum: 7.5 (assay at) [Mus musculus]
Temperature optimum: 37 °C (assay at) [Mus musculus]
Names used: Matrix metalloproteinase 9 [Mus musculus]; MMP-9 [Mus musculus]